Signaling by Kininogen
Organism: Homo sapiens
Source: CellPhoneDB v5

Ligand -> receptor pairs (+ joins subunits):
1. KNG1 -> BDKRB2 (ligand-receptor)
2. KNG1 -> BDKRB1 (ligand-receptor)
3. KNG1 -> RXFP4 (ligand-receptor)

Ligand-side genes: KNG1 (Kininogen-1)
Receptor genes: BDKRB1 (B1 bradykinin receptor); BDKRB2 (B2 bradykinin receptor); RXFP4 (Relaxin-3 receptor 2)